# CRP/FNR family transcriptional regulator, dissimilatory nitrate respiration regulator
KEGG ortholog K21563
Symbol: dnr

Functional classification:
  KEGG Orthology (KO) > Brite Hierarchies > Protein families: genetic information processing > Transcription factors
  Transcription factors > Prokaryotic type > Helix-turn-helix > CRP/FNR family

Genes in model organisms:
  Pseudomonas aeruginosa PAO1: dnr
  Synechocystis sp. PCC 6803: slr0449

Cross-references:
  COG: COG0664

References:
  Arai H et al. Expression of the nir and nor genes for denitrification of Pseudomonas aeruginosa requires a novel CRP/FNR-related transcriptional regulator, DNR, in addition to ANR. FEBS Lett 371:73-6 (1995) PMID:7664887
